indole-3-acetate inactivation III

Source: MetaCyc pathway diagram

Identifier: PWY-1981

Processes:
1. (indol-3-yl)acetate + ATP + asp => AMP + diphosphate + H+ + IAA-Asp
   catalysed by: indole-3-acetyl amido synthetase; indole-3-acetyl-amido synthetase
2. IAA-Asp => 2-oxindole-3-acetyl-L-aspartate
3. 2-oxindole-3-acetyl-L-aspartate => 3-hydroxy-2-oxindole-3-acetyl-L-aspartate
4. 3-hydroxy-2-oxindole-3-acetyl-L-aspartate + UDP-α-D-glucose => 3-(O-β-glucosyl)-2-oxindole-3-acetyl-L-aspartate + UDP + H+
